Data on one enzyme class from the literature (BRENDA) (part 4 of 4)

Molecular weight:
- 106000 Da (non-denaturing PAGE); Thermococcus stetteri [Zorin 1996]
- 14000 Da (1 * 65000 + 1 * 64000 + 1 * 20000 + 1 * 14000, SDS-PAGE); Caldanaerobacter subterraneus subsp. tengcongensis [Soboh 2004]
- 162500 Da (amino acid sequence calculation); Caldanaerobacter subterraneus subsp. tengcongensis [Soboh 2004]
- 178000 Da (sucrose density gradient centrifugation); Rhodococcus opacus [Schneider 1984a]
- 18000 Da (x * 18000, HoxE, SDS-PAGE, x * 21000, recombinant HIs-tagged HoxE, SDS-PAGE); Synechocystis sp. [Schmitz 2002]
- 20000 Da (1 * 65000 + 1 * 64000 + 1 * 20000 + 1 * 14000, SDS-PAGE); Caldanaerobacter subterraneus subsp. tengcongensis [Soboh 2004]
- 200000 Da (gel filtration); Rhodococcus opacus [Schneider 1984a]
- 204500 Da (gel filtration); Cupriavidus necator [Schneider 1976]
- 206000 Da (sucrose density gradient centrifugation); Cupriavidus necator [Schneider 1976]
- 21000 Da (x * 18000, HoxE, SDS-PAGE, x * 21000, recombinant HIs-tagged HoxE, SDS-PAGE); Synechocystis sp. [Schmitz 2002]
- 23000 Da (1 * 67000 + 1 * 55000 + 1 * 26000 + 1 * 23000); Cupriavidus necator [Happe 2000]
- 26000 Da (1 * 67000 + 1 * 55000 + 1 * 26000 + 1 * 23000); Cupriavidus necator [Happe 2000]
- 26000 Da (x * 63000 + x * 30000 + x * 26000 + x * 56000, SDS-PAGE, deduced from nucleotide sequence); Cupriavidus necator [Tran-Betcke 1990]
- 27000 Da (1 * 64000 + 1 * 56000 + 1 * 31000 + 1 * 27000, native hydrogenase dissociates into two subunit dimers of 64000 Da and 1 * 31000 Da, and of 56000 Da and 27000 Da respectively, SDS-PAGE); Rhodococcus opacus [Schneider 1984a]
- 30000 Da (x * 63000 + x * 30000 + x * 26000 + x * 56000, SDS-PAGE, deduced from nucleotide sequence); Cupriavidus necator [Tran-Betcke 1990]
- 31000 Da (1 * 64000 + 1 * 56000 + 1 * 31000 + 1 * 27000, native hydrogenase dissociates into two subunit dimers of 64000 Da and 1 * 31000 Da, and of 56000 Da and 27000 Da respectively, SDS-PAGE); Rhodococcus opacus [Schneider 1984a]
- 375000 Da (native dimeric assembly of the pentameric enzyme complex, gel filtration); Synechocystis sp. [Schmitz 2002]
- 55000 Da (1 * 67000 + 1 * 55000 + 1 * 26000 + 1 * 23000); Cupriavidus necator [Happe 2000]
- 56000 Da (1 * 64000 + 1 * 56000 + 1 * 31000 + 1 * 27000, native hydrogenase dissociates into two subunit dimers of 64000 Da and 1 * 31000 Da, and of 56000 Da and 27000 Da respectively, SDS-PAGE); Rhodococcus opacus [Schneider 1984a]
- 56000 Da (x * 63000 + x * 30000 + x * 26000 + x * 56000, SDS-PAGE, deduced from nucleotide sequence); Cupriavidus necator [Tran-Betcke 1990]
- 63000 Da (x * 63000 + x * 30000 + x * 26000 + x * 56000, SDS-PAGE, deduced from nucleotide sequence); Cupriavidus necator [Tran-Betcke 1990]
- 64000 Da (1 * 64000 + 1 * 56000 + 1 * 31000 + 1 * 27000, native hydrogenase dissociates into two subunit dimers of 64000 Da and 1 * 31000 Da, and of 56000 Da and 27000 Da respectively, SDS-PAGE); Rhodococcus opacus [Schneider 1984a]
- 64000 Da (1 * 65000 + 1 * 64000 + 1 * 20000 + 1 * 14000, SDS-PAGE); Caldanaerobacter subterraneus subsp. tengcongensis [Soboh 2004]
- 65000 Da (1 * 65000 + 1 * 64000 + 1 * 20000 + 1 * 14000, SDS-PAGE); Caldanaerobacter subterraneus subsp. tengcongensis [Soboh 2004]
- 67000 Da (1 * 67000 + 1 * 55000 + 1 * 26000 + 1 * 23000); Cupriavidus necator [Happe 2000]

pH optimum:
- 4.3 (evolution of H2 in the presence of reduced methyl viologen); Gloeocapsa alpicola [Serebryakova 2006]
- 6 (electron donor NADH); Rhodococcus opacus [Schneider 1984a]
- 6.1 (electron acceptor NAD+, no addition of Ni2+, Tris/MES buffer); Rhodococcus opacus [Schneider 1984a]
- 6.3 (strain PCC 6803, hydrogen-forming activity); Synechocystis sp. [Schmitz 2002]
- 6.8 (evolution of H2 in the presence of NADH or NADPH); Gloeocapsa alpicola [Serebryakova 2006]
- 7 (assay at); Cupriavidus necator, Methylococcus capsulatus, Frankia sp. [Burgdorf 2002, Hanczar 2002, Leul 2005]
- 7 (assay at, H2 evolution); Thiocapsa roseopersicina [Rakhely 2004]
- 7 (assay at, free living cell culture in vivo); Frankia sp. R43 [Mohapatra 2004]
- 7 (methylene blue reduction, catalytic amounts of NAD+ required); Rhodococcus opacus [Aggag 1974]
- 7.8-8 (electron acceptor NAD+, in triethanolamine/HCl buffer containing NiCl2); Rhodococcus opacus [Schneider 1984a]
- 7.9 (assay at); Cupriavidus necator [Tikhonova 2003]
- 7.9 (potassium phosphate buffer); Hydrogenomonas sp. [Pfitzner 1970]
- 8; Cupriavidus necator [Schneider 1976]
- 8 (assay at); Cupriavidus necator, Thermococcus stetteri [Burgdorf 2005a, Van der Linden 2004, Zorin 1996]
- 8-8.2 (electron acceptor NAD+); Rhodococcus opacus [Aggag 1974]
- 8.5 (Tris-HCl buffer); Hydrogenomonas sp. [Pfitzner 1970]
- 8.5 (evolution of H2 in the presence of NADH or NADPH); Gloeocapsa alpicola [Serebryakova 2006]
- 9 (evolution of H2 in the presence of methyl viologen or benzyl viologen); Gloeocapsa alpicola [Serebryakova 2006]

pH range:
- 6.9-9.1 (Tris-HCl buffer and potassium phosphate buffer pH 6.9: 20% activity, Tris-HCl buffer pH 9.1: 40% activity, potassium phosphate buffer pH 9.1: 65% activity); Hydrogenomonas sp. [Pfitzner 1970]
- 7-9.5 (triethanolamine buffer, Tris buffer pH 7.0: 40-45% activity, triethanolamine buffer, Tris buffer pH 9.5: 60-75% activity); Rhodococcus opacus [Aggag 1974]

Temperature optimum:
- 20 °C (assay at); Cupriavidus necator [Tikhonova 2003]
- 27 °C (assay at); Frankia sp. [Leul 2005]
- 27 °C (assay at, free living cell culture in vivo); Frankia sp. R43 [Mohapatra 2004]
- 30 °C (assay at); Cupriavidus necator [Van der Linden 2004]
- 33 °C; Cupriavidus necator [Schneider 1976]
- 36 °C; Hydrogenomonas sp. [Pfitzner 1970]
- 40 °C (assay at); Thermococcus stetteri [Zorin 1996]
- 43 °C (assay at); Methylococcus capsulatus [Hanczar 2002]
- 45 °C (evolution of H2 in the presence of NADH or NADPH); Gloeocapsa alpicola [Serebryakova 2006]
- 50 °C (evolution of H2 in the presence of NADH or NADPH); Gloeocapsa alpicola [Serebryakova 2006]
- 60 °C (strain PCC 6803, hydrogen-forming activity); Synechocystis sp. [Schmitz 2002]
- 65 °C (evolution of H2 in the presence of reduced methyl viologen); Gloeocapsa alpicola [Serebryakova 2006]
- 70 °C (assay at); Caldanaerobacter subterraneus subsp. tengcongensis [Soboh 2004]
- 70 °C (evolution of H2 in the presence of methyl viologen or benzyl viologen); Gloeocapsa alpicola [Serebryakova 2006]

pH stability:
- 6 (1 day: 9% loss of activity in the presence of 0.5 mM NiCl2 + 5 mM MgCl2, 56% loss of activity in the absence of NiCl2 and MgCl2, 3 days: 44% loss of activity in the presence of 0.5 mM NiCl2 + 5 mM MgCl2, 80% loss of activity in the absence of NiCl2 and MgCl2); Rhodococcus opacus [Schneider 1984a]
- 6.2-7 (stability of the enzyme complex including HoxI in potassium phosphate buffer at pH 6.2 and pH 7.0, not at pH 8.0 or in Tris-HCl buffer at pH 7.2 and pH 8.0, or in Tris-nitrate buffer at pH 7.4); Cupriavidus necator [Burgdorf 2005a]
- 6.5 (highest stability, 4°C, H2-atmosphere, 3 days); Rhodococcus opacus [Aggag 1974]
- 7 (1 day: no loss of activity in the presence of 0.5 mM NiCl2 + 5 mM MgCl2, 62% loss of activity in the absence of NiCl2 and MgCl2, 3 days: 21% loss of activity in the presence of 0.5 mM NiCl2 + 5 mM MgCl2, 87% loss of activity in the absence of NiCl2 and MgCl2); Rhodococcus opacus [Schneider 1984a]
- 8 (1 day: no loss of activity in the presence of 0.5 mM NiCl2 + 5 mM MgCl2, 86% loss of activity in the absence of NiCl2 and MgCl2, 3 days: 27% loss of activity in the presence of 0.5 mM NiCl2 + 5 mM MgCl2, complete loss of activity in the absence of NiCl2 and MgCl2); Rhodococcus opacus [Schneider 1984a]

Thermal stability:
- 35 °C (pH 8.0, native enzyme, half-life 5.3 h); Cupriavidus necator [Herr 2013]
- 45 °C (enzyme prepared in Tris or triethanolamine buffer: 90% loss of activity after 10 min, enzyme prepared in K-phosphate buffer: 30% loss of activity after 10 min); Rhodococcus opacus [Aggag 1974]
- 50 °C (thermoinactivation by dissociation of the native enzyme tetramer into constituent heterodimers); Cupriavidus necator [Popov 1985a]
- 75 °C (inactivation above); Synechocystis sp. [Schmitz 2002]

Stability:
- 5 mM Mg2+ and 0.5 mM Ni2+ stabilizes; Rhodococcus opacus [Aggag 1974]
- addition of 5 mM Mg2+ + 0.5 mM Ni2+ stabilizes; Rhodococcus opacus [Aggag 1974]
- highly diluted enzyme preparations are significantly inactivated even at 20°C; Cupriavidus necator [Popov 1985a]
- Ni2+ stabilizes; Rhodococcus opacus [Schneider 1984a]
- oxidized inactive form of the enzyme is the most stable against thermodenaturation, proteolysis, and inactivation in urea; Cupriavidus necator [Petrov 1989b]
- unstable in reduced active form; Cupriavidus necator [Schneider 1976]

Storage:
- -16°C, 10 d, 30% loss of activity; Hydrogenomonas sp. [Pfitzner 1970]
- -20°C, 4 mg/ml protein concentration, pH 7.0; Rhodococcus opacus, Cupriavidus necator [Aggag 1974, Schneider 1979]
- -20°C, O2, several months, no loss in activity; Cupriavidus necator [Schneider 1976]
- 4°C, 500 mM potassium phosphate, pH 7.0, 3 d, 10% loss of activity; Rhodococcus opacus [Schneider 1984a]

Oxidation stability:
- air the presence of NADH leads to rapid destruction of the hexameric enzyme; Cupriavidus necator [van der Linden 2006]
- enzyme is oxygen-labile; Synechocystis sp. [Schmitz 2002]
- highly insensitive to O2; Cupriavidus necator [Vignais 2005]
- insensitive to O2; Cupriavidus necator [Van der Linden 2004]
- insensitivity towards oxygen, irreversible enzyme inhibition by oxygen occurs if the CN- bound to Ni2+ is irreversibly removed or if the enzyme is reduced by NADH; Cupriavidus necator [Van der Linden 2004]
- oxidation with O2 and ferricyanide in absence of reducing components stabilizes, simultaneous presence of H2, NADH and O2 causes irreversible inactivation, half-lives in H2/O2 mixtures: 5% O2, 60 min, 20% O2, 30 min, 50% O2, 12 min; Cupriavidus necator [Schneider 1981]
- oxidized hydrogenase purified under aerobic conditions is highly stable but not reactive, reductive activation of the enzyme by H2 in the presence of catalytic amounts of NADH or by reducing agents destabilizes; Cupriavidus necator [Schneider 1976]
- rapid and irreversible inactivation under aerobic conditiones in the presence of reductants e.g. 1-10 mM NADH; Cupriavidus necator [Petrov 1989a]
- redox-dependent inactivation and activation, proposed inactivation mechanism; Cupriavidus necator [Petrov 1989a, Petrov 1989b]
- the hexameric SH preparation is both active and stable in the presence of NADPH and air; Cupriavidus necator [van der Linden 2006]

Crystal structure:
- hanging drop vapour diffusion method, using sodium citrate and imidazole; Allochromatium vinosum [Kellers 2008]

Cloning:
- DNA and amino acid sequence determination and analysis, HoxE is encoded in a cluster of 5 genes encoding the enzyme complex subunits, sigma54-type promotor with probably inducible expression of the operon; Thiocapsa roseopersicina [Rakhely 2004]
- expression in Cupriavidus necator Cupriavidus necator; Cupriavidus necator [Lauterbach 2011a]
- gene cluster HoxFUYHI, cloning and expression of the Strep-tagged HoxI-deletion mutant, a tetramer composed of HoxFU and HoxHY dimers forming a tetramer in Escherichia coli strains JM109 and XL-1 Blue; Cupriavidus necator [Burgdorf 2005a]
- heterologous expression in Ralstonia eutropha; Rhodococcus opacus [Porthun 2002]
- over-expression of a plasmid carrying the hoxFUYWI-hypA2B2F2CDEXA genes in Cupriavidus necator; Cupriavidus necator [Herr 2013]
- overexpression of HoxE in Escherichia coli strain M15; Synechocystis sp. [Schmitz 2002]

Purification:
- 20fold by several chromatographic steps; Caldanaerobacter subterraneus subsp. tengcongensis [Soboh 2004]
- hexameric enzyme form; Cupriavidus necator [Burgdorf 2005a]
- improved purification procedure; Cupriavidus necator [van der Linden 2006]
- partially; Thiocapsa roseopersicina [Rakhely 2004]
- partially, preparation of periplasmic fraction; Methylococcus capsulatus [Hanczar 2002]
- protamine sulfate, ammonium sulfate, DEAE-cellulose, Sephadex G-200; Rhodococcus opacus [Aggag 1974]
- recombinant protein. The as-isolated module HoxHY is initially catalytically inactive, but after reductive activation at low potentials, exhibits both H2 oxidation and H+ reduction; Cupriavidus necator [Lauterbach 2011a]
- recombinant Strep-tagged HoxI-deletion mutant tetramer from Escherichia coli by 2 different procedures; Cupriavidus necator [Burgdorf 2005a]
- sp. H16, cetavlon, ammonium sulfate, DEAE-cellulose, Sephadex G-200, hydroxyapatite; Cupriavidus necator [Schneider 1976]
- Strep-Tactin-Sepharose column chromatography; Synechocystis sp. [Germer 2009]
- under anaerobic conditions, pentameric bidirectional hydrogenase complex HoxEFUYH to near homogeneity 647fold from strain PCC 6803 and 1290fold from strain PCC 6301, recombinant His-tagged HoxE from Escherichia coli; Synechocystis sp. [Schmitz 2002]

Application:
- synthesis (coupling of enzyme reaction to carbonyl reductase from Candida parapsilosis leads to total turnover numbers up to 143666 with maximum activity for NAD+ reduction at 35°C and pH 8.0. Half-life of enzyme is 5.3 h under these conditions. Presence of ammonium and potassium ions increases the enzyme stability); Cupriavidus necator [Ratzka 2011]
- synthesis (immobilization of enzyme onto the anionic resin AmberliteTMFPA54 with immobilisation yield of 93.4% for adsorptive and 100% forcovalent attachment, corresponding activities of 48.9 and 39.3%, respectively, leading to stabilisation of enzyme. At elevated temperature and under agitation, stabilisation is further increased by modification of the covalently bound SH with methoxy-poly(ethylene) glycol(mPEG). In stationary aqueous solution, half-lives of up to 161 h at 25°C and 32 h at 35°C are obtained.In presence of the DMSO, DMF, 2-propanol and [EMIM][EtSO4] half-lives of 14-29 h can be achieved); Cupriavidus necator [Herr 2013]
- synthesis (system for cloning and expression of multiple genes in Escherichia coli BL21 demonstrate tby production and maturation of the NAD+reducing soluble [NiFe]-hydrogenase from Cupriavidus necator H16. The enzyme encoded in hoxFUYHI is successfully matured by co-expression of a dedicated set of auxiliary genes, comprising seven hyp genes (hypC1D1E1A2B2F2X) along with hoxW, which encodes a specific endopeptidase. Deletion of genes involved in enzyme maturation reduces maturation efficiency substantially. Further addition of hoxN1, encoding a high-affinity nickel permease, considerably increases maturation efficiency in Escherichia coli); Cupriavidus necator [Schiffels 2013]

Enzyme: EC 1.12.1.2: hydrogen dehydrogenase.
Names used:
- [FeFe] hydrogenase; Thermotoga maritima [Schut 2009]
- [FeFe]-hydrogenase; Methanospirillum hungatei, Syntrophobacter fumaroxidans [Worm 2011]
- [NiFe] H2ase; Escherichia coli [Rangarajan 2008]
- [NiFe] hydrogenase; Cupriavidus necator, Thermococcus kodakarensis, Allochromatium vinosum, synthetic construct, Synechocystis sp. [Burgdorf 2002, Arai 2007, Kellers 2008, Watanabe 2007, Ohki 2008, Cano 2014]
- [NiFe]-hydrogenase; Cupriavidus necator, Escherichia coli, Solidesulfovibrio fructosivorans, Methanospirillum hungatei, Syntrophobacter fumaroxidans [Burgdorf 2005a, Rangarajan 2008, Fdez Galvan 2008, Worm 2011]
- bidirectional [NiFe] hydrogenase; Synechocystis sp. [Germer 2009]
- bidirectional hydrogenase; Synechocystis sp. PCC 6803 [Kiss 2009]
- bidirectional Ni-Fe hydrogenase; Synechocystis sp. [Oliveira 2008]
- bidirectional NiFe-hydrogenase; Synechocystis sp. PCC 6803 [Gutekunst 2014]
- FeHyd; Methanospirillum hungatei, Syntrophobacter fumaroxidans [Worm 2011]
- H2ase; Thermotoga maritima [Schut 2009]
- Hox; Thiocapsa roseopersicina, Synechocystis sp., Synechocystis sp. PCC 6803, Cupriavidus necator [Rakhely 2004, Germer 2009, Kiss 2009, Puggioni 2016, Gutekunst 2014]
- Hox hydrogenase; Thiocapsa roseopersicina, Synechocystis sp. PCC 6803 [Rakhely 2007, De Rosa 2015]
- Hox type hydrogenase; Gloeocapsa alpicola [Serebryakova 2006]
- HoxE; Synechocystis sp., Synechocystis sp. PCC 6803 [Schmitz 2002, Kiss 2009]
- HoxE (subunit); Synechocystis sp. PCC 6803 [Burroughs 2014]
- HoxEFUYH; Thiocapsa roseopersicina, Synechocystis sp. [Rakhely 2007, Oliveira 2008]
- HoxF; Synechocystis sp. PCC 6803, Cupriavidus necator [Kiss 2009, Lauterbach 2011b]
- HoxF (subunit); Synechocystis sp. PCC 6803 [Burroughs 2014]
- HoxFUYHI2 (hexameric enzyme form); Cupriavidus necator [van der Linden 2006]
- HoxH; Synechocystis sp. PCC 6803, Cupriavidus necator [Kiss 2009, Lauterbach 2011a]
- HoxH (subunit); Synechocystis sp. PCC 6803, Synechocystis sp. [Burroughs 2014, Cano 2014]
- HoxS; Cupriavidus necator [Lauterbach 2011a]
- HoxU; Synechocystis sp. PCC 6803, Cupriavidus necator [Kiss 2009, Lauterbach 2011b]
- HoxY; Synechocystis sp. PCC 6803 [Kiss 2009]
- HoxY (subunit); Synechocystis sp. PCC 6803, Synechocystis sp. [Burroughs 2014, Cano 2014]
- hydrogen-evolving enzyme; Frankia sp. R43 [Mohapatra 2004]
- Hyn; Methanospirillum hungatei, Syntrophobacter fumaroxidans [Worm 2011]
- iron-hydrogenase; Thermotoga maritima [Schut 2009]
- NAD+-reducing [NiFe]-hydrogenase; Cupriavidus necator [Van der Linden 2004, van der Linden 2006]
- NAD+-reducing hydrogenase; Cupriavidus necator [Burgdorf 2002]
- NAD+-reducing NiFe hydrogenase; Thiocapsa roseopersicina [Rakhely 2004]
- NAD-dependent hydrogenase; Cupriavidus necator [Tikhonova 2003]
- NAD-reducing hydrogenase; Cupriavidus necator [Loescher 2005, Burgdorf 2005b]
- NADH-dependent Fe-only hydrogenase; Caldanaerobacter subterraneus subsp. tengcongensis [Soboh 2004]
- NiFe hydrogenase; Thiocapsa roseopersicina [Rakhely 2004]
- NiFe-type reversible hydrogenase; Synechocystis sp. PCC 6803 [Kiss 2009]
- SH; Cupriavidus necator [Burgdorf 2002, Loescher 2005, Burgdorf 2005a, Van der Linden 2004]
- SH (i.e. soluble cytoplasmic hydrogenase); Cupriavidus necator [Van der Linden 2004]
- soluble [NiFe]-hydrogenase; Cupriavidus necator [Burgdorf 2005a, Van der Linden 2004]
- soluble hydrogenase; Cupriavidus necator [Burgdorf 2002, Loescher 2005]

References:
[Burgdorf 2002] Burgdorf, T.; De Lacey, A.L.; Friedrich, B. Functional analysis by site-directed mutagenesis of the NAD+-reducing hydrogenase from Ralstonia eutropha (2002), J. Bacteriol., 184, 6280-6288.
[Tran-Betcke 1990] Tran-Betcke, A.; Warnecke, U.; B๖cker, C.; Zaborosch, C.; Friedrich, B. Cloning and nucleotide sequences of the genes for the subunits of NAD-reducing hydrogenase of Alcaligenes eutrophus H16 (1990), J. Bacteriol., 172, 2920-2929.
[Pfitzner 1970] Pfitzner, J.; Linke, H.A.B.; Schlegel, H.G. Properties of the NAD-specific hydrogenase from Hydrogenomonas H 16 (1970), Arch. Mikrobiol., 71, 67-78.
[Popov 1985a] Popov, V.O.; Ovchinnikov, A.N.; Utkin, I.B.; Gazaryan, I.G.; Egorov, A.M.; Berezin, I.V. Inactivation of the NAD-dependent hydrogenase from the hydrogen-oxidizing bacterium Alcaligenes eutrophus Z1: Thermoinactivation mechanism (1985), Biochim. Biophys. Acta, 831, 297-301.
[Schneider 1976] Schneider, K.; Schlegel, H.G. Purification and properties of soluble hydrogenase from Alcaligenes eutrophus H 16 (1976), Biochim. Biophys. Acta, 452, 66-80.
[Aggag 1974] Aggag, M.; Schlegel, H.G. Studies on a gram-positive hydrogen bacterium, Nocardia opaca 1 b. III. Purification, stability and some properties of the soluble hydrogen dehydrogenase (1974), Arch. Microbiol., 100, 25-39.
[Schneider 1984a] Schneider, K.; Schlegel, H.G.; Jochim, K. Effect of nickel on activity and subunit composition of purified hydrogenase from Nocardia opaca 1 b (1984), Eur. J. Biochem., 138, 553-541.
[Petrov 1989a] Petrov, R.R.; Utkin, I.B.; Popov, V.O. Redox-dependent inactivation of the NAD-dependent hydrogenase from Alcaligenes eutrophus Z1 (1989), Arch. Biochem. Biophys., 268, 298-305.
[Petrov 1989b] Petrov, R.R.; Utkin, I.B.; Popov, V.O. Effect of redox potential on the activation of the NAD-dependent hydrogenase from Alcaligenes eutrophus Z1 (1989), Arch. Biochem. Biophys., 268, 287-297.
[Schneider 1981] Schneider, K.; Schlegel, H.G. Production of superoxide radicals by soluble hydrogenase from Alcaligenes eutrophus H16 (1981), Biochem. J., 193, 99-107.
[Schneider 1979] Schneider, K.; Cammack, R.; Schlegel, H.G.; Hall, D.O. The iron-sulphur centres of soluble hydrogenase from Alcaligenes eutrophus (1979), Biochim. Biophys. Acta, 578, 445-461.
[Happe 2000] Happe, R.P.; Roseboom, W.; Egert, G.; Friedrich, C.G.; Massanz, C.; Friedrich, B.; Albracht, S.P. Unusual FTIR and EPR properties of the H2-activating site of the cytoplasmic NAD-reducing hydrogenase from Ralstonia eutropha (2000), FEBS Lett., 466, 259-263.
[Porthun 2002] Porthun, A.; Bernhard, M.; Friedrich, B. Expression of a functional NAD-reducing [NiFe] hydrogenase from the gram-positive Rhodococcus opacus in the gram-negative Ralstonia eutropha (2002), Arch. Microbiol., 177, 159-166.
[Rakhely 2004] Rakhely, G.; Kovacs, A.T.; Maroti, G.; Fodor, B.D.; Csanadi, G.; Latinovics, D.; Kovacs, K.L. Cyanobacterial-type, heteropentameric, NAD+-reducing NiFe hydrogenase in the purple sulfur photosynthetic bacterium Thiocapsa roseopersicina (2004), Appl. Environ. Microbiol., 70, 722-728.
[Hanczar 2002] Hanczar, T.; Csaki, R.; Bodrossy, L.; Murrell, J.C.; Kovacs, K.L. Detection and localization of two hydrogenases in Methylococcus capsulatus (Bath) and their potential role in methane metabolism (2002), Arch. Microbiol., 177, 167-172.
[Loescher 2005] Loescher, S.; Burgdorf, T.; Buhrke, T.; Friedrich, B.; Dau, H.; Haumann, M. Non-standard structures of the Ni-Fe cofactor in the regulatory and the NAD-reducing hydrogenases from Ralstonia eutropha (2005), Biochem. Soc. Trans., 33, 25-27.
[Tikhonova 2003] Tikhonova, T.V.; Savel'eva, N.D.; Popov, V.O. Chemical modification of catalytically essential functional groups of NAD-dependent hydrogenase from Ralstonia eutropha H16 (2003), Biochemistry, 68, 994-1001.
[Schmitz 2002] Schmitz, O.; Boison, G.; Salzmann, H.; Bothe, H.; Schutz, K.; Wang, S.H.; Happe, T. HoxE - a subunit specific for the pentameric bidirectional hydrogenase complex (HoxEFUYH) of cyanobacteria (2002), Biochim. Biophys. Acta, 1554, 66-74.
[Leul 2005] Leul, M.; Mohapatra, A.; Sellstedt, A. Biodiversity of hydrogenases in Frankia (2005), Curr. Microbiol., 50, 17-23.
[Mohapatra 2004] Mohapatra, A.; Leul, M.; Mattsson, U.; Sellstedt, A. A hydrogen-evolving enzyme is present in Frankia sp. R43 (2004), FEMS Microbiol. Lett., 236, 235-240.
[Burgdorf 2005a] Burgdorf, T.; van der Linden, E.; Bernhard, M.; Yin, Q.Y.; Back, J.W.; Hartog, A.F.; Muijsers, A.O.; de Koster, C.G.; Albracht, S.P.; Friedrich, B. The soluble NAD+-Reducing [NiFe]-hydrogenase from Ralstonia eutropha H16 consists of six subunits and can be specifically activated by NADPH (2005), J. Bacteriol., 187, 3122-3132.
[Van der Linden 2004] Van der Linden, E.; Burgdorf, T.; Bernhard, M.; Bleijlevens, B.; Friedrich, B.; Albracht, S.P. The soluble [NiFe]-hydrogenase from Ralstonia eutropha contains four cyanides in its active site, one of which is responsible for the insensitivity towards oxygen (2004), J. Biol. Inorg. Chem., 9, 616-626.
[Soboh 2004] Soboh, B.; Linder, D.; Hedderich, R. A multisubunit membrane-bound [NiFe] hydrogenase and an NADH-dependent Fe-only hydrogenase in the fermenting bacterium Thermoanaerobacter tengcongensis (2004), Microbiology, 150, 2451-2463.
[Serebryakova 2006] Serebryakova, L.T.; Sheremetieva, M.E. Characterization of catalytic properties of hydrogenase isolated from the unicellular cyanobacterium Gloeocapsa alpicola CALU 743 (2006), Biochemistry, 71, 1370-1376.
[Vignais 2005] Vignais, P.M. H/D exchange reactions and mechanistic aspects of the hydrogenases (2005), Coord. Chem. Rev., 249, 1677-1690.
[Burgdorf 2005b] Burgdorf, T.; Loescher, S.; Liebisch, P.; Van der Linden, E.; Galander, M.; Lendzian, F.; Meyer-Klaucke, W.; Albracht, S.P.; Friedrich, B.; Dau, H.; Haumann, M. Structural and oxidation-state changes at its nonstandard Ni-Fe site during activation of the NAD-reducing hydrogenase from Ralstonia eutropha detected by X-ray absorption, EPR, and FTIR spectroscopy (2005), J. Am. Chem. Soc., 127, 576-592.
[van der Linden 2006] van der Linden, E.; Burgdorf, T.; de Lacey, A.L.; Buhrke, T.; Scholte, M.; Fernandez, V.M.; Friedrich, B.; Albracht, S.P. An improved purification procedure for the soluble [NiFe]-hydrogenase of Ralstonia eutropha: new insights into its (in)stability and spectroscopic properties (2006), J. Biol. Inorg. Chem., 11, 247-260.
[Arai 2007] Arai, T.; Watanabe, S.; Matsumi, R.; Atomi, H.; Imanaka, T.; Miki, K. Crystallization and preliminary X-ray crystallographic study of [NiFe]-hydrogenase maturation factor HypE from Thermococcus kodakaraensis KOD1 (2007), Acta Crystallogr. Sect. F, 63, 765-767.
[Kellers 2008] Kellers, P.; Ogata, H.; Lubitz, W. Purification, crystallization and preliminary X-ray analysis of the membrane-bound [NiFe] hydrogenase from Allochromatium vinosum (2008), Acta Crystallogr. Sect. F, 64, 719-722.
[Rakhely 2007] Rakhely, G.; Laurinavichene, T.V.; Tsygankov, A.A.; Kovacs, K.L. The role of Hox hydrogenase in the H2 metabolism of Thiocapsa roseopersicina (2007), Biochim. Biophys. Acta, 1767, 671-676.
[Oliveira 2008] Oliveira, P.; Lindblad, P. An AbrB-like protein regulates the expression of the bidirectional hydrogenase in Synechocystis sp. strain PCC 6803 (2008), J. Bacteriol., 190, 1011-1019.
[Rangarajan 2008] Rangarajan, E.S.; Asinas, A.; Proteau, A.; Munger, C.; Baardsnes, J.; Iannuzzi, P.; Matte, A.; Cygler, M. Structure of [NiFe] hydrogenase maturation protein HypE from Escherichia coli and its interaction with HypF (2008), J. Bacteriol., 190, 1447-1458.
[Watanabe 2007] Watanabe, S.; Matsumi, R.; Arai, T.; Atomi, H.; Imanaka, T.; Miki, K. Crystal structures of [NiFe] hydrogenase maturation proteins HypC, HypD, and HypE: insights into cyanation reaction by thiol redox signaling (2007), Mol. Cell, 27, 29-40.
[Fdez Galvan 2008] Fdez Galvan, I.; Volbeda, A.; Fontecilla-Camps, J.C.; Field, M.J. A QM/MM study of proton transport pathways in a [NiFe] hydrogenase (2008), Proteins, 73, 195-203.
[Germer 2009] Germer, F.; Zebger, I.; Saggu, M.; Lendzian, F.; Schulz, R.; Appel, J. Overexpression, isolation and spectroscopic characterization of the bidirectional [NiFe]-hydrogenase from Synechocystis sp. PCC 6803 (2009), J. Biol. Chem., 284, 36462-36472.
[Kiss 2009] Kiss, E.; Kos, P.B.; Vass, I. Transcriptional regulation of the bidirectional hydrogenase in the cyanobacterium Synechocystis 6803 (2009), J. Biotechnol., 142, 31-37.
[Ohki 2008] Ohki, Y.; Yasumura, K.; Kuge, K.; Tanino, S.; Ando, M.; Li, Z.; Tatsumi, K. Thiolate-bridged dinuclear iron(tris-carbonyl)-nickel complexes relevant to the active site of [NiFe] hydrogenase (2008), Proc. Natl. Acad. Sci. USA, 105, 7652-7657.
[Schut 2009] Schut, G.J.; Adams, M.W. The iron-hydrogenase of Thermotoga maritima utilizes ferredoxin and NADH synergistically: a new perspective on anaerobic hydrogen production (2009), J. Bacteriol., 191, 4451-4457.
[Worm 2011] Worm, P.; Stams, A.J.; Cheng, X.; Plugge, C.M. Growth- and substrate-dependent transcription of formate dehydrogenase and hydrogenase coding genes in Syntrophobacter fumaroxidans and Methanospirillum hungatei (2011), Microbiology, 157, 280-289.
[Ratzka 2011] Ratzka, J.; Lauterbach, L.; Lenz, O.; Ansorge-Schumacher, M. Systematic evaluation of the dihydrogen-oxidising and NAD +-reducing soluble [NiFe]-hydrogenase from Ralstonia eutropha H16 as a cofactor regeneration catalyst (2011), Biocatal. Biotransform., 29, 246-252.
[Lauterbach 2011a] Lauterbach, L.; Liu, J.; Horch, M.; Hummel, P.; Schwarze, A.; Haumann, M.; Vincent, K.; Lenz, O.; Zebger, I. The hydrogenase subcomplex of the NAD+-reducing [NiFe] hydrogenase from Ralstonia eutropha - Insights into catalysis and redox interconversions (2011), Eur. J. Inorg. Chem., 2011, 1067-1079.
[Herr 2013] Herr, N.; Ratzka, J.; Lauterbach, L.; Lenz, O.; Ansorge-Schumacher, M. Stability enhancement of an O2-tolerant NAD+-reducing [NiFe]-hydrogenase by a combination of immobilisation and chemical modification (2013), J. Mol. Catal. B, 97, 169-174.
[Lauterbach 2011b] Lauterbach, L.; Idris, Z.; Vincent, K.; Lenz, O. Catalytic properties of the isolated diaphorase fragment of the NAD +-reducing [NiFe]-hydrogenase from Ralstonia eutropha (2011), PLoS ONE, 6, e25939.
[Schiffels 2013] Schiffels, J.; Pinkenburg, O.; Schelden, M.; Aboulnaga, e.l.-.H.A.; Baumann, M.E.; Selmer, T. An innovative cloning platform enables large-scale production and maturation of an oxygen-tolerant [NiFe]-hydrogenase from Cupriavidus necator in Escherichia coli (2013), PLoS ONE, 8, e68812.
[Burroughs 2014] Burroughs, N.J.; Boehm, M.; Eckert, C.; Mastroianni, G.; Spence, E.M.; Yu, J.; Nixon, P.J.; Appel, J.; Mullineaux, C.W.; Bryan, S.J. Solar powered biohydrogen production requires specific localization of the hydrogenase (2014), Energy Environ. Sci., 7, 3791-3800 .
[Puggioni 2016] Puggioni, V.; Tempel, S.; Latifi, A. Distribution of hydrogenases in Cyanobacteria a phylum-wide genomic survey (2016), Front. Genet., 7, 223 .
[Cano 2014] Cano, M.; Volbeda, A.; Guedeney, G.; Aubert-Jousset, E.; Richaud, P.; Peltier, G.; Cournac, L. Improved oxygen tolerance of the Synechocystis sp. PCC 6803 bidirectional hydrogenase by site-directed mutagenesis of putative residues of the gas diffusion channel (2014), Int. J. Hydrogen Energy, 39, 16872-16884 .
[Gutekunst 2014] Gutekunst, K.; Chen, X.; Schreiber, K.; Kaspar, U.; Makam, S.; Appel, J. The bidirectional NiFe-hydrogenase in Synechocystis sp. PCC 6803 is reduced by flavodoxin and ferredoxin and is essential under mixotrophic, nitrate-limiting conditions (2014), J. Biol. Chem., 289, 1930-1937 .
[De Rosa 2015] De Rosa, E.; Checchetto, V.; Franchin, C.; Bergantino, E.; Berto, P.; Szabo, I.; Giacometti, G.M.; Arrigoni, G.; Costantini, P. [NiFe]-hydrogenase is essential for cyanobacterium Synechocystis sp. PCC 6803 aerobic growth in the dark (2015), Sci. Rep., 5, 12424 .
[Zorin 1996] Zorin, N.; Medina, M.; Pusheva, M.; Gogotov, I.; Cammack, R. Hydrogenase from the thermophilic bacterium Thermococcus stetteri Isolation and characterisation of EPR-detectable redox centres (1996), FEMS Microbiol. Lett., 142, 71-76 .